Reaction: H2O + Capecitabine <-> Unknown + 5'-Deoxy-5-fluorocytidine (SABIO-RK)

Homo sapiens: carboxylesterase (EC 3.1.1.1), CES2 (O00748). Source: Hydrolysis of capecitabine to 5'-deoxy-5-fluorocytidine by human carboxylesterases and inhibition by loperamide (PMID 15687373).
  - Capecitabine + H2O => Unknown + 5'-Deoxy-5-fluorocytidine; rate law Michaelis-Menten; recombinant; pH 7.4, 37 °C; concentration(Capecitabine) 0 to 0.01 M, concentration(unknown compound) 0.03 mg/ml, kcat/Km(Capecitabine) 215 M^-1 s^-1, Vmax 3.667e-06 ± 1.667e-07 mol s^-1 g^-1, Km(Capecitabine) 0.001 ± 0.00011 M, kcat 0.225 s^-1
Homo sapiens: carboxylesterase (EC 3.1.1.1), CES1A1a (Q6LAP9). Source: Hydrolysis of capecitabine to 5'-deoxy-5-fluorocytidine by human carboxylesterases and inhibition by loperamide (PMID 15687373).
  - Capecitabine + H2O => Unknown + 5'-Deoxy-5-fluorocytidine; rate law Michaelis-Menten; recombinant; pH 7.4, 37 °C; Vmax 5.167e-06 ± 5e-07 mol s^-1 g^-1, kcat/Km(Capecitabine) 245 M^-1 s^-1, concentration(Capecitabine) 0 to 0.01 M, concentration(unknown compound) 0.056 mg/ml, Km(Capecitabine) 0.0013 ± 0.00038 M, kcat 0.3133 s^-1